Glycerol degradation via glycerol kinase pathway in Borreliella burgdorferi (strain ZS7) (Borrelia burgdorferi)

Class: Polyol metabolism

Sub-pathway: sn-glycerol 3-phosphate from glycerol
Step 1 of 1: Glycerol kinase, gene glpK (BbuZS7_0246), UniProt B7J1G9, EC 2.7.1.30
  glycerol + ATP = sn-glycerol 3-phosphate + ADP + H(+) [RHEA:21644]
  Regulation: Inhibited by fructose 1,6-bisphosphate (FBP).
  Function: Key enzyme in the regulation of glycerol uptake and metabolism. Catalyzes the phosphorylation of glycerol to yield sn-glycerol 3-phosphate.
  Evidence for the pathway: by sequence model
